ModelSEED model template for human. Each reaction is followed by the functional roles that bring it into a model.

O2 + Abomacetin <=> H2O + Erythromycin E (rxn03808; gapfilling)
S-Adenosyl-homocysteine + H+ + Abomacetin <=> S-Adenosyl-L-methionine + Erythromycin C (rxn03809; conditional)
Erythromycin C + dTDP-L-megosamine <=> H+ + dTDP + Megalomicin A (rxn04367; gapfilling)
H+ + dTDP + 3-O-Mycarosylerythronolide B <=> dTDP-beta-L-mycarose + Erythronolide B (rxn03819; conditional)
dTDP-beta-L-mycarose + Demethyllactenocin <=> H+ + dTDP + Demethylmacrocin (rxn14324; gapfilling)
S-Adenosyl-L-methionine + Demethylmacrocin <=> S-Adenosyl-homocysteine + H+ + Macrocin (rxn02052; conditional)
S-Adenosyl-L-methionine + Macrocin <=> S-Adenosyl-homocysteine + H+ + Tylosin (rxn02051; conditional)
3-O-Mycarosylerythronolide B + dTDP-alpha-D-desosamine <=> H+ + dTDP + Erythromycin D (rxn03820; conditional)
dTDP-L-olivose + Oleandolide <=> H+ + dTDP + L-Olivosyl-oleandolide (rxn04316; gapfilling)
S-Adenosyl-L-methionine + L-Olivosyl-oleandolide <=> S-Adenosyl-homocysteine + H+ + L-Oleandrosyl-oleandolide (rxn04317; conditional)
dTDP-D-desosamine + L-Oleandrosyl-oleandolide <=> H+ + dTDP + Romicil (rxn04318; gapfilling)
dTDP-D-mycaminose + Tylactone <=> H+ + dTDP + 5-O-beta-D-Mycaminosyltylactone (rxn04311; conditional)
3 NADPH + 3 O2 + 3 H+ + 5-O-beta-D-Mycaminosyltylactone => 4 H2O + 3 NADP + 5-O-beta-D-Mycaminosyltylonolide (rxn15616; gapfilling)
dTDP-6-deoxy-D-allose + 5-O-beta-D-Mycaminosyltylonolide <=> H+ + dTDP + Demethyllactenocin (rxn04312; conditional)
dTDP-L-mycarose + Demethyllactenocin <=> H+ + dTDP + Demethylmacrocin (rxn04313; conditional)
S-Adenosyl-homocysteine + H+ + Erythromycin B <=> S-Adenosyl-L-methionine + Erythromycin D (rxn03821; conditional)
7 NADPH + 15 H+ + 2 Malonyl-CoA + 5 Methylmalonyl-CoA + Ethylmalonyl-CoA <=> 3 H2O + 7 NADP + 8 CoA + 8 CO2 + Tylactone (rxn15614; gapfilling)
7 NADPH + 15 H+ + 2 Malonyl-CoA + 5 L-methylmalonyl-CoA + Ethylmalonyl-CoA <=> 3 H2O + 7 NADP + 8 CoA + 8 CO2 + Tylactone (rxn15615; gapfilling)
6 NADPH + 13 H+ + Malonyl-CoA + 6 L-methylmalonyl-CoA <=> H2O + 6 NADP + 7 CoA + 7 CO2 + 8,8a-Deoxyoleandolide (rxn15617; gapfilling)
5 NADPH + 11 H+ + Malonyl-CoA + 5 Methylmalonyl-CoA <=> 2 H2O + 5 NADP + 6 CoA + 6 CO2 + 10-Deoxymethynolide (rxn15618; gapfilling)
dTDP-D-desosamine + 10-Deoxymethynolide <=> H+ + dTDP + YC-17 (rxn04321; conditional)
NADPH + O2 + H+ + YC-17 <=> H2O + NADP + Neomethymycin (rxn04323; conditional)
5 NADPH + 11 H+ + Malonyl-CoA + 5 L-methylmalonyl-CoA <=> 2 H2O + 5 NADP + 6 CoA + 6 CO2 + 10-Deoxymethynolide (rxn15619; gapfilling)
5 NADPH + 12 H+ + Malonyl-CoA + 6 Methylmalonyl-CoA <=> 2 H2O + 5 NADP + 7 CoA + 7 CO2 + Narbonolide (rxn15620; gapfilling)
dTDP-D-desosamine + Narbonolide <=> H+ + dTDP + Narbomycin (rxn04322; conditional)
NADPH + O2 + H+ + Narbomycin <=> H2O + NADP + Pikromycin (rxn04325; conditional)
5 NADPH + 12 H+ + Malonyl-CoA + 6 L-methylmalonyl-CoA <=> 2 H2O + 5 NADP + 7 CoA + 7 CO2 + Narbonolide (rxn15621; gapfilling)
NADPH + O2 + H+ + 6-Deoxyerythronolide B <=> H2O + NADP + Erythronolide B (rxn23248; gapfilling)
NADPH + O2 + H+ + YC-17 <=> H2O + NADP + Methymycin (rxn04324; conditional)

The pathway above is Biosynthesis of 12-, 14- and 16-membered macrolides.